Enzyme: PRKCQ
Organism: Homo sapiens
Modification: phosphorylation
Protein name: Protein kinase C theta type

Substrates and sites (the sources may list a subunit or partner of the modifying enzyme):
1. ARHGEF6: Ser225 [PhosphoSite, SIGNOR; PMID 25694429]; Ser488 [PhosphoSite, SIGNOR; PMID 25694429]
2. BAD: Ser75 [HPRD, PhosphoSite, REACH, phosphoELM; PMID 20179209]; Ser99 [HPRD, PhosphoSite, phosphoELM]
3. CARD11: Ser559 [PhosphoSite]; Ser644 [REACH, SIGNOR; PMID 21157432, 23474202]; Ser893 [SIGNOR; PMID 35230873]
4. CBLB: Ser282 [PhosphoSite, REACH; PMID 26416283]
5. CCDC88A: Ser1690 [PhosphoSite, REACH; PMID 26378251]
6. CHUK: Ser176 [HPRD, KEA, PhosphoSite; PMID 17363905]; Ser180 [HPRD, KEA, PhosphoSite; PMID 17363905]
7. EZR: Thr567 [HPRD, PhosphoSite, Reactome, phosphoELM]
8. FOSL1: Thr217 [SIGNOR; PMID 27816489]; Thr223 [PhosphoSite]; Thr227 [SIGNOR; PMID 27816489]; Thr230 [PhosphoSite]; Ser265 [PhosphoSite]
9. GRM5: Ser840 [HPRD, KEA, SIGNOR; PMID 15894802]; Thr841 [SIGNOR; PMID 15894802]
10. H3C3: Ser11 [PhosphoSite]
11. HABP4: Thr354 [HPRD, KEA, PhosphoSite, SIGNOR; PMID 14699138]; Thr375 [HPRD, KEA, PhosphoSite, SIGNOR; PMID 14699138]
12. HEXIM1: Ser158 [PhosphoSite, Sparser; PMID 25900325]
13. ICAM3: Ser518 [HPRD, KEA, PhosphoSite, SIGNOR, phosphoELM; PMID 9268366]
14. IKBKB: Ser177 [HPRD, KEA, PhosphoSite, phosphoELM; PMID 17363905]; Ser181 [HPRD, KEA, PhosphoSite, phosphoELM; PMID 17363905]
15. IRS1: Ser1101 [HPRD, KEA, PhosphoSite, REACH, SIGNOR, Sparser, phosphoELM; PMID 15364919, 17081983, 17709744, 21498783, 22046423, 22385956, 23352416, 25334061, 26052434, 26153463]
16. KDM1A: Ser111 [REACH, SIGNOR; PMID 29311580]
17. KRAS: Ser181 [PhosphoSite]
18. MSN: Thr558 [HPRD, KEA, PhosphoNetworks, PhosphoSite, REACH, SIGNOR, phosphoELM; PMID 15634677, 17447891, 9516463, 9856983, 21546114]
19. NKD2: Ser31 [PhosphoSite]
20. NOS3: Thr495 [SIGNOR; PMID 24379783]
21. NR2F6: Ser83 [PhosphoSite]
22. PDPK1: Ser64 [PhosphoSite]; Ser241 [PhosphoSite]
23. PPP1R12A: Thr853 [HPRD, PhosphoSite]
24. PRKCQ: Thr219 [HPRD, KEA, PhosphoSite, SIGNOR, phosphoELM; PMID 16252004]; Ser676 [KEA; PMID 16252004]; Ser695 [KEA; PMID 16252004]
25. PTPN7: Ser44 [PhosphoSite]; Ser134 [KEA; PMID 16479000]; Ser239 [PhosphoSite]; Ser246 [KEA, PhosphoSite, SIGNOR; PMID 16479000]; Ser351 [PhosphoSite]
26. RAPGEF2: Ser960 [HPRD, PhosphoSite, REACH, SIGNOR; PMID 18796635, 22888329]
27. RASGRP1: Thr184 [NCI-PID, PhosphoSite; PMID 15899849, 9819387]
28. RASGRP3: Thr133 [HPRD, KEA, PhosphoNetworks, PhosphoSite, SIGNOR, phosphoELM; PMID 15545601, 15657177]
29. RDX: Thr564 [HPRD, PhosphoSite, phosphoELM]
30. STK39: Ser309 [HPRD, KEA, PhosphoNetworks, PhosphoSite, SIGNOR, phosphoELM; PMID 10980603, 14988727]; Ser323 [HPRD, KEA, PhosphoNetworks, PhosphoSite, SIGNOR, phosphoELM; PMID 10980603, 14988727]
31. TBK1: Ser716 [PhosphoSite, REACH, SIGNOR; PMID 31792381]
32. WIPF1: Ser488 [HPRD, KEA, PhosphoNetworks, PhosphoSite, REACH, SIGNOR, phosphoELM; PMID 12504004, 25413351]